nuclear transition protein 2
KEGG ortholog K19925
Symbol: TNP2

[Functional classification]
* KEGG Orthology (KO) > Brite Hierarchies > Protein families: genetic information processing > Membrane trafficking
* Membrane trafficking > Exocytosis > Calcium ion-dependent exocytosis > Acrosomal exocytosis proteins

[Genes in model organisms]
* Homo sapiens (human): TNP2
* Mus musculus (house mouse): Tnp2
* Rattus norvegicus (rat): Tnp2

[References]
* Adham IM et al. Teratozoospermia in mice lacking the transition protein 2 (Tnp2). Mol Hum Reprod 7:513-20 (2001) PMID:11385107
